Pathway: phosphatidylglycerol biosynthesis
Organism: Mycoplasmoides pneumoniae (strain ATCC 29342 / M129 / Subtype 1) (Mycoplasma pneumoniae)

Class: Phospholipid metabolism

Sub-pathway: phosphatidylglycerol from CDP-diacylglycerol
Step 1 of 2: CDP-diacylglycerol--glycerol-3-phosphate 3-phosphatidyltransferase, gene pgsA (MPN_253), UniProt P75520, EC 2.7.8.5
  a CDP-1,2-diacyl-sn-glycerol + sn-glycerol 3-phosphate = a 1,2-diacyl-sn-glycero-3-phospho-(1'-sn-glycero-3'-phosphate) + CMP + H(+) [RHEA:12593]
  Location: Cell membrane; Multi-pass membrane protein
